diphosphate + ATP = triphosphate + ADP + H(+)
Rhea reaction RHEA:29423

Left side:
- diphosphate [diphosphate(3−)]: CHEBI:33019; formula HO7P2, charge -3; SMILES O=P([O-])([O-])OP(=O)([O-])O
- ATP [ATP(4−)]: CHEBI:30616; formula C10H12N5O13P3, charge -4; SMILES Nc1ncnc2c1ncn2[C@@H]1O[C@H](COP(=O)([O-])OP(=O)([O-])OP(=O)([O-])[O-])[C@@H](O)[C@H]1O
Right side:
- triphosphate [triphosphate(5−)]: CHEBI:18036; formula O10P3, charge -5; SMILES O=P([O-])([O-])OP(=O)([O-])OP(=O)([O-])[O-]
- ADP [ADP(3−)]: CHEBI:456216; formula C10H12N5O10P2, charge -3; SMILES Nc1ncnc2c1ncn2[C@@H]1O[C@H](COP(=O)([O-])OP(=O)([O-])[O-])[C@@H](O)[C@H]1O
- H(+) [hydron]: CHEBI:15378; formula H, charge 1; SMILES [H+]
Reaction SMILES (left to right): O=P([O-])([O-])OP(=O)([O-])O.NC1=NC=NC2=C1N=CN2[C@@H]1O[C@H](COP(=O)([O-])OP(=O)([O-])OP(=O)([O-])[O-])[C@@H](O)[C@H]1O>>O=P([O-])([O-])OP(=O)([O-])OP(=O)([O-])[O-].NC1=NC=NC2=C1N=CN2[C@@H]1O[C@H](COP(=O)([O-])OP(=O)([O-])[O-])[C@@H](O)[C@H]1O.[H+]
Status: approved, chemically balanced.
